Pathway figure: Model highlighting the possible function and position of heat-induced  among the key players of the -mediated heat-signaling pathway, elicited by the plasma membrane during HS
Paper: Intergenic Sequence between Arabidopsis Caseinolytic Protease B-Cytoplasmic/Heat Shock Protein100 and Choline Kinase Genes Functions as a Heat-Inducible Bidirectional Promoter. Ratnesh Chandra Mishra, et al. Plant Physiol. 2014 Nov;166(3):1646-1658. PMC4226371, Figure 8

Caption: Model highlighting the possible function and position of heat-induced among the key players of the -mediated heat-signaling pathway, elicited by the plasma membrane during HS. It is previously shown that heat-induced accumulation causes a series of reactions ultimately resulting in induction of Hsps (see text for details). The step-wise components involved in this cascade are shown in the rectangular box. Heat-induced might compensate for the loss of by actively phosphorylating choline generated by breakdown, thereby increasing biosynthesis. In the AtClpB-C:AtCK2 divergent pair, induction during HS by Hsf may help in generation of the required for uninterrupted signaling. The steps in this model indicated by filled arrows are based on published evidence. The dotted arrows represent the hypothesis forwarded in this study. The cycle shown with circular arrows represents the Kennedy pathway for biosynthesis. CaM, Calmodulin; CBK, calmodulin binding kinase; PLD, phospholipase D; Rboh, respiratory burst oxidase homolog. [See online article for color version of this figure.]
